Reaction: Phosphatidylcholine(18:1(9Z)/18:2(9Z,12Z)) (MNXM1093766) + 2 Ferrocytochrome b5 (MNXM726614) + 2 NAD(+) (MNXM8) + 2 H2O (WATER) = Phosphatidylcholine(18:1(9Z)/18:1(9Z)) (MNXM1093776) + 2 NADH (MNXM10) + 2 Ferricytochrome b5 (MNXM726596) + O2 (MNXM735438)
Not balanced or not checked.
Compounds:
- Phosphatidylcholine(18:1(9Z)/18:2(9Z,12Z)) (MNXM1093766; biggM:pc1819Z182n6)
- Ferrocytochrome b5 (MNXM726614; biggM:focytb5)
- NAD(+) (MNXM8; chebi:57540), C21H26N7O14P2, charge -1, SMILES NC(=O)C1=CC=C[N+]([C@@H]2O[C@H](COP(=O)([O-])OP(=O)([O-])OC[C@H]3O[C@@H](N4C=NC5=C4N=CN=C5N)[C@H](O)[C@@H]3O)[C@@H](O)[C@H]2O)=C1
- H2O (WATER; mnx:WATER), H2O, charge 0, SMILES [H]O[H]
- Phosphatidylcholine(18:1(9Z)/18:1(9Z)) (MNXM1093776; biggM:pc181_9)
- NADH (MNXM10; chebi:57945), C21H27N7O14P2, charge -2, SMILES NC(=O)C1=CN([C@@H]2O[C@H](COP(=O)([O-])OP(=O)([O-])OC[C@H]3O[C@@H](N4C=NC5=C4N=CN=C5N)[C@H](O)[C@@H]3O)[C@@H](O)[C@H]2O)C=CC1
- Ferricytochrome b5 (MNXM726596; biggM:ficytb5)
- O2 (MNXM735438; chebi:15379), O2, charge 0, SMILES O=O

The same reaction in each source database:
- BiGG: 2 H2O H2O + 2 Nicotinamide adenine dinucleotide + 2 Ferrocytochrome b5 + Phosphatidylcholine(18:1(9Z)/18:2(9Z,12Z)) = 2 Nicotinamide adenine dinucleotide - reduced + O2 O2 + 2 Ferricytochrome b5 + Phosphatidylcholine(18:1(9Z)/18:1(9Z))

Names: Omega-6 desaturase (18:1(9Z)/18:2(9Z,12Z)) (PC sn-2)

Source identifiers: BiGG PCD12DS_OLE_LNA_sn2_c
MetaNetX MNXR160326
